FGF8 (fibroblast growth factor 8 (androgen-induced))
Signalling relations curated in SPIKE. Organism: Homo sapiens.

Upstream: AR activates (+) FGF8 by transcription regulation [Gnanapragasam 2002, PMID 12140757]
Upstream: RARA regulates (effect not stated) FGF8 by transcription regulation [Balmer 2005, PMID 16081280]